# 2-Amino-5-hydroxyl-4-hydroxylamino-6-nitrotoluene
KEGG compound C16414
Also called: 4-Amino-6-hydroxylamino-3-methyl-2-nitrophenol

[Properties]
  Formula: C7H9N3O4
  Exact mass: 199.0593
  Mol weight: 199.1641

[Reactions]
  2,4-Dihydroxylamino-6-nitrotoluene <=> 2-Amino-5-hydroxyl-4-hydroxylamino-6-nitrotoluene (R08048)

[Pathways]
  Nitrotoluene degradation (map00633)

[Cross-references]
  PubChem: 47205712
  NIKKAJI: J2.802.586F
